# The YedE/YeeE (YedE/YeeE) Family (TC 9.B.102)

Transporter Classification Database family. Class 9: Incompletely Characterized Transport Systems; subclass 9.B: Putative transport proteins.

The YeeE family (also called the COG2392 or DUF395 family) consists of numerous putative transport proteins of from 4 to 10 TMSs (G Madrigal, P Kabran and M Saier, unpublished observations). Some of these (i.e PmpA and PmpB, both of 4 TMSs) may function together as a heterodimeric transporter. In some cases, two YeeE homologues are encoded in a single operon with a member of the TSUP family e.g., PmpC (2.A.102.4.2; Gristwood et al., 2011). Some evidence suggests that some of these proteins may play a role in sulfur and/or selenium metabolism (Lin et al. 2015). The smaller proteins (4 - 6 TMSs) have one of two conserved, related motifs, A or B, while the larger proteins (9 - 10 TMSs) have both in either of the two possible orders, A - B or B - A within two repeat segemnts of 5 TMSs (unpublished results).